BRF1
Organism: Homo sapiens
Identifier: Q92994
Protein name: Transcription factor IIIB 90 kDa subunit

Regulation collected from pathway and interaction resources:
1. CSNK2A1 (Casein kinase II subunit alpha) acts on BRF1 [HPRD, PhosphoPoint, SPIKE; PMID 11997511, 16713569]
2. PLK1 (Serine/threonine-protein kinase PLK1) acts on BRF1 [PhosphoSite, Sparser, iPTMnet; PMID 22281053, 31781337]
3. ATM (Serine-protein kinase ATM) acts on BRF1 [SPIKE; PMID 17525332]
4. Signalling regulators without a cited paper, each activates (majority of sources) or inhibits BRF1: MAPKAPK2 [KEGG, Wang]
5. ELK1 (ETS domain-containing protein Elk-1) induces transcription of BRF1 [ExTRI, NTNU.Curated; PMID 19620725]
6. JUN (Transcription factor Jun) induces transcription of BRF1 [ExTRI, NTNU.Curated; PMID 21106530]
7. TAL1 (T-cell acute lymphocytic leukemia protein 1) induces transcription of BRF1 [DoRothEA-A, HTRI, HTRIdb, PAZAR, DoRothEA confidence A; PMID 20028976]
8. Phosphorylation at Thr270 by PLK1 [PhosphoSite]
9. Phosphorylation at Ser450 by PLK1 [PhosphoSite, Sparser; PMID 22281053, 31781337]
10. Binding partners, no direction known: GTF3C3 [HPRD, SPIKE; PMID 10373544, 16713569]; POLR3F [HPRD, SPIKE; PMID 9171375, 16713569]; RB1 [BioGRID, HINT, HPRD, MPPI; PMID 11997511, 10330166, 9169441]; RBL1 [HPRD, MPPI, SPIKE; PMID 10330166, 16713569]; RBL2 [HPRD, MPPI; PMID 10330166]; TBP [BioGRID, HINT, HPRD, IntAct, Lit-BM-17, SPIKE; PMID 11809839, 7624363, 10921893, 26496610, 35271311, 16713569, 18391023]; TP53 [BioGRID, HPRD, SPIKE; PMID 8943363, 16713569]

Intercellular roles and location: intracellular